EC 1.1.1.363: glucose-6-phosphate dehydrogenase [NAD(P)(+)]

Other names: G6PD; G6PDH; Glc6PD
Class: Oxidoreductases (EC 1.-.-.-) > Acting on the CH-OH group of donors (EC 1.1.-.-) > With NAD(+) or NADP(+) as acceptor (EC 1.1.1.-)
Reaction catalysed:
- D-glucose 6-phosphate + NADP(+) = 6-phospho-D-glucono-1,5-lactone + NADPH + H(+)
- D-glucose 6-phosphate + NAD(+) = 6-phospho-D-glucono-1,5-lactone + NADH + H(+)
Rhea reactions: D-glucose 6-phosphate + NADP(+) = 6-phospho-D-glucono-1,5-lactone + NADPH + H(+) (RHEA:15841); D-glucose 6-phosphate + NAD(+) = 6-phospho-D-glucono-1,5-lactone + NADH + H(+) (RHEA:38215)
Comments:
- The enzyme catalyzes a step of the pentose phosphate pathway.
- The enzyme from the Gram-positive bacterium Leuconostoc mesenteroides prefers NADP(+) while the enzyme from the Gram-negative bacterium Gluconacetobacter xylinus prefers NAD(+). cf. EC 1.1.1.49 and EC 1.1.1.388.
Pathways recorded on its proteins:
- Carbohydrate degradation; pentose phosphate pathway; D-ribulose 5-phosphate from D-glucose 6-phosphate (oxidative stage) (9)

Swiss-Prot proteins (5 in 5 organisms):
- Homo sapiens (Human): H6PD (O95479)
- Leuconostoc mesenteroides: zwf (P11411)
- Mus musculus (Mouse): H6pd (Q8CFX1)
- Oryctolagus cuniculus (Rabbit): H6PD (P56201)
- Pseudomonas aeruginosa (strain ATCC 15692 / DSM 22644 / CIP 104116 / JCM 14847 / LMG 12228 / 1C / PRS 101 / PAO1): zwf (O68282)
